Curated lipid reactions of one Mus musculus enzyme (SwissLipids):

1. 1 1-octadecanoyl-2-hexadecanoyl-sn-glycero-3-phosphocholine + 1 1,2-di-(9Z-octadecenoyl)-sn-glycero-3-phosphoethanolamine => 1 2-hexadecanoyl-sn-glycero-3-phosphocholine + 1 1,2-di-(9Z-octadecenoyl)-sn-glycero-3-phospho-(N-octadecanoyl)-ethanolamine + 1 H+ (RHEA:55249)
2. 1 1-hexadecanoyl-2-octadecanoyl-sn-glycero-3-phosphocholine + 1 1,2-di-(9Z-octadecenoyl)-sn-glycero-3-phosphoethanolamine => 1 2-octadecanoyl-sn-glycero-3-phosphocholine + 1 H+ + 1 1,2-di-(9Z-octadecenoyl)-sn-glycero-3-phospho-(N-hexadecanoyl)-ethanolamine (RHEA:55253)
3. 1 1,2-di-(9Z-octadecenoyl)-sn-glycero-3-phosphoethanolamine + 1 1,2-di-(5Z,8Z,11Z,14Z-eicosatetraenoyl)-sn-glycero-3-phosphocholine => 1 2-(5Z,8Z,11Z,14Z-eicosatetraenoyl)-sn-glycero-3-phosphocholine + 1 H+ + 1 1,2-di-(9Z-octadecenoyl)-sn-glycero-3-phospho-(N-(5Z,8Z,11Z,14Z-eicosatetraenoyl))-ethanolamine (RHEA:55257)
4. 2 1,2-di-(9Z-octadecenoyl)-sn-glycero-3-phosphoethanolamine => 1 H+ + 1 1,2-di-(9Z-octadecenoyl)-sn-glycero-3-phospho-(N-(9Z-octadecenoyl))-ethanolamine + 1 2-(9Z-octadecenoyl)-sn-glycero-3-phosphoethanolamine (RHEA:55261)

The entry described above is Pla2g4e (Cytosolic phospholipase A2 epsilon, Q50L42), Mus musculus.